Organism: Salmonella paratyphi C (strain RKS4594)

Sub-pathway: dUMP from dCTP (dUTP route)
Step 1 of 2: dCTP deaminase, gene dcd (SPC_1599), UniProt C0Q1G1, EC 3.5.4.13
  dCTP + H2O + H(+) = dUTP + NH4(+) [RHEA:22680]
  Evidence for the pathway: by sequence model
Step 2 of 2: Deoxyuridine 5'-triphosphate nucleotidohydrolase, gene dut (SPC_3813), UniProt C0Q1X2, EC 3.6.1.23
  dUTP + H2O = dUMP + diphosphate + H(+) [RHEA:10248]
  Cofactors: Mg(2+)
  Evidence for the pathway: by sequence model

Pathway: dUMP biosynthesis (pyrimidine metabolism) in Salmonella paratyphi C (strain RKS4594).
